CTNNAL1 (catenin (cadherin-associated protein), alpha-like 1)
Signalling relations curated in SPIKE. Organism: Homo sapiens.

Interacts with: NEK1 (Y2H) [PMID 17145710]; USP7 (IP) [PMID 16713569]; NLK (IP) [PMID 16713569]